A drug

Properties:
* Formula: C24H27ClN2O2S
* Exact mass: 442.1482
* Mol weight: 443.00

Efficacy:
* Antipsychotic, Neuroleptic, Dopamine receptor antagonist

Targets:
* DRD1
* DRD2

Pathways of the targets:
* Neuroactive ligand-receptor interaction (hsa04080)
* Dopaminergic synapse (hsa04728)

Metabolism:
* Enzyme: CYP2D6

Interactions:
* Drug interaction

Class:
* Neuropsychiatric agent
* DG01478  Dopamine antagonist
* Metabolizing enzyme substrate
* DG01644  CYP2D6 substrate

Name of this drug: Zuclopenthixol acetate
KEGG drug D08691
Also called: Cisordinol-acutard (TN)

Classification:
* Anatomical Therapeutic Chemical (ATC) classification > N NERVOUS SYSTEM > N05 PSYCHOLEPTICS > N05A ANTIPSYCHOTICS > N05AF Thioxanthene derivatives > N05AF05 Zuclopenthixol
* Drug groups > Neuropsychiatric agent > DG01478  Dopamine antagonist > DG00896  Zuclopenthixol
* Drug groups > Metabolizing enzyme substrate > DG01644  CYP2D6 substrate > DG00896  Zuclopenthixol
* Target-based classification of drugs > G Protein-coupled receptors > Rhodopsin family > Dopamine > DRD1
* Target-based classification of drugs > G Protein-coupled receptors > Rhodopsin family > Dopamine > DRD2
* Drug metabolizing enzymes and transporters [br08309.html] > Drug metabolizing enzymes

Comment:
* Thioxanthene derivative
* ATC code: N05AF05
* Chemical structure group: DG00896

Cross-references:
* CAS: 85721-05-7
* PubChem: 96025374
* LigandBox: D08691
* J-GLOBAL: J310.827I
